Metabolic pathway and fuc regulon for l-fucose and l-1,2-PDO
Adaptive Evolution of Escherichia coli K-12 MG1655 during Growth on a Nonnative Carbon Source, l-1,2-Propanediol  . Dae-Hee Lee, et al. Appl Environ Microbiol. 2010 Jul;76(13):4158-4168. PMC2897412, FIG. 1

Metabolic pathway and fuc regulon for l-fucose and l-1,2-PDO. (A) Metabolic pathway for l-fucose and l-1,2-PDO. In E. coli, fucose metabolism is initiated by the sequential actions of a permease (encoded by fucP), an isomerase (encoded by fucI), a kinase (encoded by fucK), and an aldolase (encoded by fucA). The aldolase catalyzes cleavage of fuculose-1-phosphate to dihydroxyacetone phosphate and l-lactaldehyde. Under aerobic respiratory conditions, the l-lactaldehyde is further oxidized by a series of enzymes to pyruvate, which subsequently enters central metabolism. Under anaerobic fermentative conditions, the l-lactaldehyde is reduced to l-1,2-PDO by oxidoreductase (encoded by fucO). (B) Genetic organization of the fuc regulon. The fuc regulon for l-fucose uptake and metabolism consists of two divergent operons, fucAO and fucPIKUR.

Candidate Homo sapiens genes, from OCR of the figure and alias matching: WDTC1, FUOM
